Candidate Homo sapiens genes, from OCR of the figure and alias matching: CRIPTO, NODAL, SMAD2, SMAD4
Candidate Mus musculus genes, from OCR of the figure and alias matching: Cripto, Nodal, Smad2, Smad4, Ve

Caption: Model of the role of the Nodal and Cripto signaling pathways in mouse XEN cell differentiation. (A) Nodal signaling through Alk4 is Cryptic dependent and leads to Smad2 phosphorylation. This canonical pathway eventually leads to visceral endoderm and AVE differentiation (blue dashed arrow). (B) In the absence of Nodal, Cripto can signal through Alk4 to promote Smad2 phosphorylation, which may lead to visceral endoderm and AVE differentiation; this Cripto activity could conceivably be mediated through Alk4 binding by an unknown TGFβ ligand that is distinct from Nodal. However, the ability of Cripto to promote visceral endoderm and AVE differentiation is at least partially independent of Alk4 kinase activity and Smad2 phosphorylation, as it is not blocked by SB431542. Thus, Cripto can also signal in a non-canonical pathway (red dashed lines), either through Alk4 in a kinase-independent manner through an unknown signal transducer `X' or through an unknown cell-surface receptor `Y' that can also mediate visceral endoderm and AVE differentiation. VE, visceral endoderm; AVE, anterior visceral endoderm.
Paper: Regulation of extra-embryonic endoderm stem cell differentiation by Nodal and Cripto signaling. Marianna Kruithof-de Julio, et al. Development. 2011 Sep 15;138(18):3885-3895. PMC3160087, F7
Pathway figure: Model of the role of the Nodal and Cripto signaling pathways in mouse XEN cell differentiation
